STM_v1_0: Transport
Organism: Salmonella enterica subsp. enterica serovar Typhimurium str. LT2
25 reactions and 17 genes.

1. O-antigen translocase
   Undecaprenyl diphosphate galactose-rhamnose-mannose-abequose [cytosol] => Undecaprenyl diphosphate galactose-rhamnose-mannose-abequose [periplasm]
   Genes: wzxE Closed in the default model.

2. O-antigen translocase
   Undecaprenyl diphosphate galactose-rhamnose-mannose-abequose [periplasm] => Undecaprenyl diphosphate galactose-rhamnose-mannose-abequose [extracellular space] Closed in the default model.

3. Pyridoxal transport via diffusion (extracellular)
   Pyridoxal [extracellular space] => Pyridoxal [periplasm]

4. Pyridoxine transport via diffusion (extracellular)
   Pyridoxine [extracellular space] => Pyridoxine [periplasm]

5. 4-hydroxy-L-threonine transport
   4-Hydroxy-L-threonine [extracellular space] <=> 4-Hydroxy-L-threonine [periplasm]
   Genes: phoE or ompF or ompN or ompC

6. Myo-inositol transport
   H+ [periplasm] + Myo-Inositol [periplasm] => H+ [cytosol] + Myo-Inositol [cytosol]

7. Hexadecanoate transport via proton symport
   H+ [periplasm] + Hexadecanoate (n-C16:0) [periplasm] => H+ [cytosol] + Hexadecanoate (n-C16:0) [cytosol]
   Genes: fadL

8. Octadecanoate transport via proton symport
   H+ [periplasm] + Octadecanoate (n-C18:0) [periplasm] => H+ [cytosol] + Octadecanoate (n-C18:0) [cytosol]
   Genes: vacJ

9. Octadecenoate transport via proton symport
   H+ [periplasm] + Octadecenoate (n-C18:1) [periplasm] => H+ [cytosol] + Octadecenoate (n-C18:1) [cytosol]
   Genes: vacJ

10. Tetradecanoate transport via proton symport
   H+ [periplasm] + Tetradecanoate (n-C14:0) [periplasm] => H+ [cytosol] + Tetradecanoate (n-C14:0) [cytosol]
   Genes: yfdC

11. Dodecanoate transport via proton symport
   Dodecanoate (n-C12:0) [periplasm] + H+ [periplasm] => Dodecanoate (n-C12:0) [cytosol] + H+ [cytosol]
   Genes: yfdC

12. L-gulonate transport
   L-gulonate [extracellular space] <=> L-gulonate [periplasm]
   Genes: phoE or ompF or ompN or ompC

13. 1-deoxy-d-xyluose transport
   1-deoxy-D-xylulose [extracellular space] <=> 1-deoxy-D-xylulose [periplasm]
   Genes: phoE or ompF or ompN or ompC

14. Glycine betaine transport via diffusion (extracellular to periplasm)
   Glycine betaine [extracellular space] <=> Glycine betaine [periplasm]

15. Glycine betaine transport via proton symport (periplasm)
   Glycine betaine [periplasm] + H+ [periplasm] <=> Glycine betaine [cytosol] + H+ [cytosol]
   Genes: proP

16. Chitobiose transport into periplasm
   Chitobiose [extracellular space] => Chitobiose [periplasm]

17. Chitobiose transport via PTS
   Chitobiose [periplasm] + Phosphoenolpyruvate [cytosol] => Chitobiose-6-phosphate [cytosol] + Pyruvate [cytosol]
   Genes: celC and celA and celB and ptsH and ptsI Closed in the default model.

18. Nicotinamide riboside transport into periplasm
   N Ribosylnicotinamide [extracellular space] => N Ribosylnicotinamide [periplasm]

19. Nicotinamide riboside transport
   N Ribosylnicotinamide [periplasm] => N Ribosylnicotinamide [cytosol]
   Genes: pnuC

20. O-antigen unit (O5) translocase
   H+ [periplasm] + Undecaprenyl diphosphate galactose-rhamnose-mannose-abequose-acetyl [cytosol] => H+ [cytosol] + Undecaprenyl diphosphate galactose-rhamnose-mannose-abequose-acetyl [periplasm]
   Genes: wzxE

21. O-antigen unit (O5) translocase
   Undecaprenyl diphosphate galactose-rhamnose-mannose-abequose-acetyl [periplasm] => Undecaprenyl diphosphate galactose-rhamnose-mannose-abequose-acetyl [extracellular space]

22. Tricarballylate transport into periplasm
   Tricarballylate [extracellular space] => Tricarballylate [periplasm]

23. Tricarballylate transport in via proton symport
   H+ [periplasm] + Tricarballylate [periplasm] => H+ [cytosol] + Tricarballylate [cytosol]
   Genes: citA

24. Trithionate transport
   Trithionate [extracellular space] => Trithionate [periplasm]

25. L-leucine transport in via sodium symport
   L-Leucine [periplasm] + Sodium [periplasm] <=> L-Leucine [cytosol] + Sodium [cytosol]
   Genes: brnQ

Genes: wzxE, phoE, ompF, ompN, ompC, fadL, vacJ, yfdC, proP, celC, celA, celB, ptsH, ptsI, pnuC, citA, brnQ